Feist2007_EcMetabol_flux2 (BioModels MODEL3023641273): Methionine Metabolism
Organism: Escherichia coli
14 reactions and 14 genes.

1. homoserine O succinyltransferase, EC 2.3.1.46
   L Homoserine + Succinyl CoA → CoA + O Succinyl L homoserine  (cytosol)
   Genes: metA [b4013]

2. O succinylhomoserine lyase L cysteine, EC 4.2.99.9
   L Cysteine + O Succinyl L homoserine → L Cystathionine + H + Succinate  (cytosol)
   Genes: metB [b3939]

3. cystathionine b lyase, EC 4.4.1.8
   L Cystathionine + H2O → L Homocysteine + Ammonium + Pyruvate  (cytosol)
   Genes: malY [b1622] or metC [b3008]

4. homocysteine S methyltransferase, EC 2.1.1.10
   S Adenosyl L methionine + L Homocysteine → S Adenosyl L homocysteine + H + L Methionine  (cytosol)
   Genes: mmuM [b0261]

5. S adenosylhomocysteine nucleosidase, EC 3.2.2.9
   S Adenosyl L homocysteine + H2O → Adenine + S Ribosyl L homocysteine  (cytosol)
   Genes: mtn [b0159]

6. S ribosylhomocysteine cleavage enzyme, EC 4.4.1.21
   S Ribosyl L homocysteine → 4 5 dihydroxy 2 3 pentanedione + L Homocysteine  (cytosol)
   Genes: luxS [b2687]

7. 4 5 dihydroxy 2 3 pentanedione cyclization spontaneous
   4 5 dihydroxy 2 3 pentanedione → H2O + 4 hydroxy 5 methyl 3 2H furanone  (cytosol)
   Genes: none (spontaneous)

8. Homocysteine Methyltransferase, EC 2.1.1.10
   L Homocysteine + S Methyl L methionine → H + 2 L Methionine  (cytosol)
   Genes: mmuM [b0261]

9. methionine adenosyltransferase, EC 2.5.1.6
   ATP + H2O + L Methionine → S Adenosyl L methionine + Phosphate + Diphosphate  (cytosol)
   Genes: metK [b2942]

10. methionine oxidation spontaneous
   Hydrogen peroxide + L Methionine → H2O + L Methionine Sulfoxide  (cytosol)
   Genes: none (spontaneous)

11. L methionine S oxide reductase, EC 1.8.4.5
   L Methionine Sulfoxide + Reduced thioredoxin → H2O + L Methionine + Oxidized thioredoxin  (cytosol)
   Genes: (msrA [b4219] and trxC [b2582]) or (msrA [b4219] and trxA [b3781])

12. methionine oxidation 2 spontaneous
   Hydrogen peroxide + L Methionine → H2O + L methionine R sulfoxide  (cytosol)
   Genes: none (spontaneous)

13. L methionine R sulfoxide reductase, EC 1.8.4.14
   L methionine R sulfoxide + Reduced thioredoxin → H2O + L Methionine + Oxidized thioredoxin  (cytosol)
   Genes: (msrB [b1778] and trxC [b2582]) or (msrB [b1778] and trxA [b3781])

14. methionine synthase, EC 2.1.1.13
   5 Methyltetrahydrofolate + L Homocysteine → H + L Methionine + 5 6 7 8 Tetrahydrofolate  (cytosol)
   Genes: metH [b4019] or metE [b3829]

Genes: mtn, malY, metC, mmuM, metA, metK, metH, metE, msrA, trxC, trxA, msrB, luxS, metB